MNXR105649: Y+LAT2 Utilized transport

Reaction: Na(+) (MNXM27) [side 1] + glycine (MNXM29) [side 2] + L-serine (MNXM737787) [side 1] = Na(+) (MNXM27) [side 2] + glycine (MNXM29) [side 1] + L-serine (MNXM737787) [side 2]
Mass and charge balanced. Transport between compartments.
Compounds:
- Na(+) (MNXM27; chebi:29101), Na, charge 1, SMILES [Na+]
- glycine (MNXM29; chebi:57305), C2H5NO2, charge 0, SMILES [NH3+]CC(=O)[O-]
- L-serine (MNXM737787; chebi:33384), C3H7NO3, charge 0, SMILES [NH3+][C@@H](CO)C(=O)[O-]

The same reaction in each source database:
- BiGG r1717 (Y+LAT2 Utilized transport): Sodium [cytosol] + L-Serine [cytosol] + Glycine [extracellular] = Glycine [cytosol] + Sodium [extracellular] + L-Serine [extracellular]
- VMH r1717: Sodium [extracellular] + Glycine [cytosol] + L-serine [extracellular] => Sodium [cytosol] + Glycine [extracellular] + L-serine [cytosol]
